MNXR113605: 1-deoxy-D-xylulose 5-phosphate:thiol sulfurtransferase

Reaction: Sulfur-carrier protein (MNXM10846) + 2-[(2R,5Z)-2-carboxy-4-methylthiazol-5(2H)-ylidene]ethyl phosphate (MNXM1368923) + 2 H2O (WATER) = 2-iminoacetate (MNXM1984) + 1-deoxy-D-xylulose 5-phosphate (MNXM622) + C-terminal N-glycylaminoethanethioic S-acid residue (MNXM730270)
Not balanced or not checked.
EC numbers: 2.8.1.10 (thiazole synthase)

The same reaction in each source database:
- KEGG R10247 (1-deoxy-D-xylulose 5-phosphate:thiol sulfurtransferase): 1-Deoxy-D-xylulose 5-phosphate + Iminoglycine + Thiocarboxy-[sulfur-carrier protein] <=> 2-[(2R,5Z)-2-Carboxy-4-methylthiazol-5(2H)-ylidene]ethyl phosphate + Sulfur-carrier protein + 2 H2O
